MNXR168144: reaction in the MetaNetX namespace

Reaction: 3-oxooctanoyl-[ACP] + CO2 + CoA = hexanoyl-CoA + carboxyacetyl-[acyl-carrier protein]
Not balanced or not checked.

The same reaction in each source database:
- Rhea 42256: hexanoyl-CoA + malonyl-[ACP] + H(+) = 3-oxooctanoyl-[ACP] + CO2 + CoA
